dTTP drain in Arabidopsis thaliana
Subsystem of OptFlux repository model AraGEM, a genome-scale metabolic model of Arabidopsis thaliana. It holds 1 reaction.

- dTTP_c [cytosol] => dTTP_biomass [biomass] + Pyrophosphate_c [cytosol]. Bc34, no gene assigned.